# FERD3L (Fer3 like bHLH transcription factor)

Organism: Homo sapiens
Source: CollecTRI
Content: signed transcription factor to target gene interactions collected from curated and text-mined resources

Targets with no sign in the literature, counted as activated by default (1):
- FOXA2 (forkhead box A2): ExTRI; PMID 24401371
